Organism: Pseudomonas aeruginosa PAO1
Source: Abasy Atlas

Activated targets (11):
- kguT (PA2262), 2-ketogluconate transporter: strong evidence
- eta (PA1148), exotoxin A: strong evidence
- ptxS (PA2259), transcriptional regulator PtxS: strong evidence
- pvcD (PA2257), paerucumarin biosynthesis protein PvcD: strong evidence
- pvcC (PA2256), paerucumarin biosynthesis protein PvcC: strong evidence
- pvcB (PA2255), paerucumarin biosynthesis protein PvcB: strong evidence
- pvcA (PA2254), paerucumarin biosynthesis protein PvcA: strong evidence
- kguE (PA2260), hypothetical protein: strong evidence
- kguK (PA2261), 2-ketogluconate kinase: strong evidence
- PA2265, gluconate dehydrogenase: strong evidence
- kguD (PA2263), 2-hydroxyacid dehydrogenase: strong evidence

Regulon: ptxR regulon
Regulator gene: PA2258, HTH-type transcriptional regulator PtxR
